Causal activity model. Organism: Homo sapiens.

1. activity of EGF [direct assay: PMID 11336639]
   is causally upstream of or within ERBB2-EGFR signaling pathway [direct assay: PMID 11336639]
2. receptor ligand activity, enabled by EGF [direct assay: PMID 11336639]
Other statements:
- EGF (located in extracellular region) [direct assay: PMID 11336639]

Gene products: EGF

Model: EGF (HGNC:3229)